Left side:
- (2S)-2-amino-4-deoxychorismate [2-azaniumyl-2-deoxyisochorismate]: CHEBI:58792; formula C10H10NO5, charge -1; SMILES C=C(O[C@H]1C=CC=C(C(=O)[O-])[C@@H]1[NH3+])C(=O)[O-]
Right side:
- 4-amino-4-deoxychorismate [4-amino-4-deoxychorismate(1−)]: CHEBI:58406; formula C10H10NO5, charge -1; SMILES C=C(O[C@@H]1C=C(C(=O)[O-])C=C[C@H]1[NH3+])C(=O)[O-]
Reaction SMILES (left to right): C=C(O[C@H]1C=CC=C(C(=O)[O-])[C@@H]1[NH3+])C(=O)[O-]>>C=C(O[C@@H]1C=C(C(=O)[O-])C=C[C@H]1[NH3+])C(=O)[O-]
Status: approved, chemically balanced.

Literature: PMID:19275258, PMID:23230967

These participants make up RHEA:69532: (2S)-2-amino-4-deoxychorismate = 4-amino-4-deoxychorismate
Cross-references: MetaCyc RXN-22439
Comment: RHEA:69532 part of RHEA:69568 One ammonia molecule, provided by a glutaminase subunit, is being added to (2S)-2-amino-4-deoxychorismate, and the amino group present in the compound is being eliminated. This reaction is thus not an isomerase reaction.
